Regulon: NtrC regulon
Organism: Sphingobium japonicum UT26S
Source: RegPrecise 3
Regulator type: Transcription factor
Regulation mode: activator (repressor)
Size: 9 genes in 3 operons
Method: comparative genomics reconstruction; positions are relative to the first gene's start codon
Biological process: Nitrogen assimilation
Effector: Phosphorylated NtrB, signal histidine kinase
Regulator family: Fis
Regulator locus tag: SJA_C1-16730
Regulog: NtrC - Sphingomonadales

Regulated operons:
Operon glnK-amtB
  Sites: TGCCTAATTTTTGAGCA at -150 (score 5.6); TGCCCATTTTTTCAGCG at -121 (score 4.3)
  glnK (SJA_C1-01910): Nitrogen regulatory protein P-II
  amtB (SJA_C1-01900): Ammonium transporter
Operon glnB-glnA
  Sites: TGCCTAAAAAATGGGCA at -230 (score 5.7); TGCCCGGAATCCGGGCA at -199 (score 4.1)
  glnB (SJA_C1-19360): Glutamate synthase, large chain (EC 1.4.1.13)
  glnA (SJA_C1-19370): Glutamine synthetase type I (EC 6.3.1.2)
Operon nifR3-ntrB-ntrC-ntrY-ntrXY
  Site: TGCCTGTTTTTTAGGCA at -28 (score 5.5)
  nifR3 (SJA_C1-16750): Nitrogen assimilation transcriptional regulator NtrX, Fis family
  ntrB (SJA_C1-16740): Nitrogen regulation protein NR(II) (EC 2.7.3.-)
  ntrC (SJA_C1-16730): Nitrogen regulation protein NR(I), Fis family
  ntrY (SJA_C1-16720): Nitrogen regulation protein NtrY, sensor kinase (EC 2.7.3.-)
  ntrXY (SJA_C1-16710): Nitrogen assimilation transcriptional regulator NtrX, Fis family
